RHEA:28166: 5-nitroanthranilic acid aminohydrolase

Enzyme classification: EC 3.5.99.8, 5-nitroanthranilic acid aminohydrolase
Equation: 5-nitroanthranilate + H2O + H(+) = 5-nitrosalicylate + NH4(+)
Left side:
- 5-nitroanthranilate: CHEBI:61267; formula C7H5N2O4, charge -1; SMILES Nc1ccc([N+](=O)[O-])cc1C(=O)[O-]
- H2O [water]: CHEBI:15377; formula H2O, charge 0; SMILES O
- H(+) [hydron]: CHEBI:15378; formula H, charge 1; SMILES [H+]
Right side:
- 5-nitrosalicylate: CHEBI:61268; formula C7H4NO5, charge -1; SMILES O=C([O-])c1cc([N+](=O)[O-])ccc1O
- NH4(+) [ammonium]: CHEBI:28938; formula H4N, charge 1; SMILES [NH4+]
Reaction SMILES (left to right): NC1=C(C(=O)[O-])C=C([N+](=O)[O-])C=C1.[H]O[H].[H+]>>O=C([O-])C1=C(O)C=CC([N+](=O)[O-])=C1.[H][N+]([H])([H])[H]
Status: approved, chemically balanced.
Cross-references: MetaCyc RXN-11730; KEGG R09661

Enzymes curated in Swiss-Prot (1 proteins, 1 organisms):
- Bradyrhizobium sp: naaA, 5-nitroanthranilic acid aminohydrolase (D3WZ85; experimental; PMID:21498645)

Literature: PMID:20081004, PMID:21498645
